Pathway figure: Anabolic pathway of renal sulfatides
Paper: Renal sulfatides: sphingoid base-dependent localization and region-specific compensation of CerS2-dysfunction. Christian Marsching, et al. J Lipid Res. 2014 Nov;55(11):2354-2369. PMC4617137, F1
Candidate Homo sapiens genes, from OCR of the figure and alias matching: ELOVL7, ELOVL1, ELOVL3, ELOVL2, ELOVL4, ELOVL5, ELOVL6, FA2H, CERS1, CERS6, CERS5, CERS3, CERS2, CERS4, SMS, UGCG

Caption: Anabolic pathway of renal sulfatides. SL synthesis starts out at the endoplasmic reticulum with the condensation of serine and a long chain acyl-CoA, in most cases palmitoyl-CoA. This is also the rate-limiting step, regulated by ORMDL proteins (ORM1-like proteins). After reduction of 3-keto-sphinganine to sphinganine, condensation with a variety of acyl-CoAs yields dihydroceramides, which are modified by dihydroceramid-Δ4-desaturase (Des)1 or Des2 to result in Cers or phyto-Cers, respectively, by that creating the huge diversity of Cer anchors found in renal sulfatides SM4s and SM3. Gray areas mark the structural changes in the molecules caused by the previous enzymatic step. 3-KSa-red., 3-ketosphinganine reductase; Sms 1 and 2, sphingomyelin synthase 1 and 2; LacCer-synthase, lactosylceramide synthase; Ugcg, UDP-glucose ceramide glucosyltransferase.
